Pathway figure: Brain Abnormalities in PIK3CA-Related Overgrowth Spectrum: Physician, Patient, and Caregiver Experiences
Paper: Brain Abnormalities in PIK3CA-Related Overgrowth Spectrum: Physician, Patient, and Caregiver Experiences. Joy Dexheimer, et al. Adv Ther. 2022 Jul 20 ;39(9):3871-3880. PMC9297058, F1
Text mining of the figure suggests these Homo sapiens genes: RAC1, CDC42, PTEN, MTOR

Caption: PI3K signaling pathway. Gain of function mutations in PIK3CA result in increased PI3Kα activity, leading to abnormal cell function. Several drugs that target proteins in this pathway are being investigated for use in treating PROS disorders, including sirolimus (mTOR), miransertib (AKT), and alpelisib (PI3Kα). AKT protein kinase B, CDC42 cell division control protein 42 homolog, mTOR mammalian target of rapamycin, PI3K phosphatidylinositol-3-kinase, PI3Kα phosphatidylinositol-3-kinase catalytic subunit alpha, PIK3CA phosphatidylinositol-4,5-bisphosphate 3-kinase catalytic subunit alpha, PKC protein kinase C, PROS PIK3CA-related overgrowth spectrum, PTEN phosphatase and tensin homolog, RAC1 Ras-related C3 botulinum toxin substrate 1, SGK serum- and glucocorticoid-inducible kinase. Reprinted from Canaud et al. []. Licensed under a Creative Commons Attribution 4.0 International License, https://creativecommons.org/licenses/by/4.0/
